Curated chemical-gene interactions, Comparative Toxicogenomics Database
Organism: Rattus norvegicus

The compound binds to protein:
- Cnr1 (PMID 19679411)

Compound: delta8-tetrahydrocannabivarin (MeSH C573861)
